Possible Mus musculus genes, matched automatically to the figure's text: Hc, oh, H20, thf

Caption: Metabolic pathway of DNA methylation. HCY/SAM cycle ensures the continuous transport of methyl group from SAM to cytosine, providing the raw material of DNA methylation. Enzymes are shown in red while substrates and products are shown in black. Red line marks the step where the pathway can be blocked by deficiency of folate, vitamin B6 and vitamin B12, and such block results in HCY accumulation and other biological effects.
Paper: DNA methylation, a hand behind neurodegenerative diseases. Haoyang Lu, et al. Front Aging Neurosci. 2013;5:85. PMC3851782, Figure 1
Pathway figure: Metabolic pathway of DNA methylation
